EC 3.4.17.23: angiotensin-converting enzyme 2 (BRENDA) (part 5 of 10)
Reaction: angiotensin II + H2O = angiotensin-(1-7) + L-phenylalanine

Specific activity:
- ACE2 activity shows a tendency to decrease in the serum of Alzheimer disease patients compared with normal controls; Homo sapiens [Liu 2014]

Function:
- drug target (angiotensin converting enzyme 2 (ACE2) is the receptor of SARS-CoV-2, but only ACE2 of certain species can be utilized by SARS-CoV-2. SARS-CoV-2 tends to utilize ACE2 of various mammals, except murines, and some birds, such as pigeon. This prediction may help to screen the intermediate hosts of SARS-CoV-2. SARS-CoV-2 has a high genetic relationship with a bat coronavirus (BatCoV RaTG13) with a 96% genomic nucleotide sequence identity. The close phylogenetic relationship to Bat RaTG13 provides evidence for a bat origin of SARS-CoV-2. Direct transmission of the virus from bats to humans is unlikely due to the lack of direct contact between bats and humans (in Wuhan, China). There are probably intermediate hosts transmitting SARS-CoV-2 to humans. Combined phylogenetic analysis and critical site marking is used to predict the utilizing capability of ACE2 from different animal species by SARS-CoV-2. It is confirmed that pangolin (Manis javanica), cat (Felis catus), cow (Bos taurus), buffalo (Bubalus bubalis), goat (Capra hircus), sheep (Ovis aries) and pigeon (Columba livia) ACE2 might be utilized by SARS-CoV-2, indicating potential interspecies transmission of the virus from bats to these animals and among these animals); Homo sapiens [Qiu 2020]
- drug target (angiotensin-converting enzyme 2 (ACE2) fused to the Fc portion of immunoglobulin neutralizes SARS-CoV-2 in vitro. Provision of soluble recombinant human ACE2 protein can be beneficial as a novel biologic therapeutic to combat or limit infection progression caused by coronaviruses that utilize ACE2 as a receptor. If given in its soluble form as an appropriate recombinant ACE2 protein, a new tool may be at hand to combat the spread of coronavirus in susceptible individuals by limiting coronavirus attachment to the cell membranes, cell entry, and replication); Homo sapiens [Batlle 2020]
- drug target (antibodies and small molecular inhibitors that can block the interaction of the enzyme (ACE2) with the receptor binding domain can to combat the virus SARS-CoV-2); Homo sapiens [Chen 2020]
- drug target (potential therapeutic approach to ACE2-mediated COVID-19. Treatment with a soluble form of ACE2 may exert dual functions, slow viral entry into cells and hence viral spread and protect the lung from injury); Homo sapiens [Zhang 2020]
- evolution (ACE2 is widely expressed in the animal kingdom from fish, amphibians, reptiles, birds, to mammals. Remarkably, its structure is highly conserved. Comparison of human ACE2 with that of a civet (Paguma larvata), a bat (Rhinolophus sinicus), a bird (Nipponia nippon), a snake (Protobothrops mucrosquamatus), a frog (Xenopus laevis), and a fish (Callorhinchus milii) reveal amino acid sequence identity of 83%, 81%, 83%, 61%, 60%, and 59%, respectively); Homo sapiens, Paguma larvata, Rhinolophus sinicus, Nipponia nippon, Protobothrops mucrosquamatus, Xenopus laevis, Callorhinchus milii [Chen 2020]
- evolution (Spike protein of SARS-CoV-2 exhibits the highest binding to human (h)ACE2 of all the species tested, forming the highest number of hydrogen bonds with hACE2. Pangolin (Manis javanica) ACE2 shows the next highest binding affinity despite having a relatively low sequence homology, whereas the affinity of monkey ACE2 is much lower despite its high sequence similarity to hACE2. ACE2 species in the upper half of the predicted affinity range (Macaca fascicularis, Mesocricetus auratus, Canis luparis, Mustela putorius furot, Felis catus) are permissive to SARS-CoV-2 infection, supporting a correlation between binding affinity and infection susceptibility); Homo sapiens, Mus musculus, Rhinolophus sinicus, Paguma larvata, Manis javanica, Felis catus, Macaca fascicularis, Panthera tigris, Bos taurus, Mesocricetus auratus, Equus caballus, Mustela putorius furo, Canis lupus familiaris, Ophiophagus hannah [Piplani 2021]
- evolution (the binding surface of ACE2 from several important animal species is analyzed to understand the parameters for the ACE2 recognition by the SARSCoV-2 spike protein receptor binding domain (RBD). Recombinant ACE2 from human, hamster, horseshoe bat, cat, ferret, and cow are evaluated for RBD binding. A gradient of binding affinities are seen where human and hamster ACE2 are similarly in the low nanomolar range, followed by cat and cow. Horseshoe bat (Rhinolophus sinicus) and ferret (Mustela putorius) ACE2s have poor binding activity compared with the ACE2s from other species. The residue differences and binding properties between the species' variants provide a framework for understanding ACE2-RBD binding and virus tropism); Homo sapiens, Rhinolophus sinicus, Felis catus, Cricetulus griseus, Mustela putorius, Bos taurus [Low-Gan 2021]
- malfunction (ACE2 activity shows a tendency to decrease in the serum of Alzheimer disease patients compared with normal controls); Homo sapiens [Liu 2014]
- malfunction (ACE2 deficiency increases the severity of H7N9-induced lung injury in a mouse model); Mus musculus [Yang 2014]
- malfunction (ACE2 knockout mice are more susceptible than the wild-type mice to high-fat diet-induced beta cell dysfunction. The TUNEL-positive area of the pancreatic islets and the expression levels of IL-1beta and iNOS are markedly increased in the ACE2 knockout mice compared with their wild-type littermates. The Mas-silenced MS-1 cells are more sensitive to palmitate-induced dysfunction and apoptosis in vitro); Mus musculus [Lu 2014]
- malfunction (ACE2 over-expression in the brain decreases Ang-II mediated cardiac hypertrophy and collagen deposition, reduces urinary norepinephrine levels and partially protectes syn-hACE2 transgenic (SA) mice, in which the human ACE2 transgene is selectively targeted to neurons, from sympathetic-mediated cardiac hypertrophy and fibrosis); Mus musculus [Feng 2012]
- malfunction (angiotensin II type 1 receptor-mediated reduction of angiotensin-converting enzyme 2 activity in the brain impairs baroreflex function in hypertensive mice); Mus musculus [Xia 2009]
- malfunction (genetic inactivation of ACE2 causes severe lung injury in H5N1-challenged mice. Administration of recombinant ACE2 ameliorates avian influenza H5N1 virus-induced lung injury in mice); Mus musculus [Zou 2014]
- malfunction (inhibition of angiotensin-converting enzyme 2 exacerbates cardiac hypertrophy and fibrosis in Ren-2 hypertensive rats); Rattus norvegicus [Trask 2010]
- malfunction (loss of ACE2 accelerates maladaptive left ventricular remodeling in response to myocardial infarction, MI, overview. ACE2 deficiency leads to increased matrix metalloproteinases 2 and 9 levels with MMP2 activation in the infarct and peri-infarct regions, as well as increased gelatinase activity leading to a disrupted extracellular matrix structure after MI. Loss of ACE2 also leads to increased neutrophilic infiltration in the infarct and peri-infarct regions, resulting in upregulation of inflammatory cytokines, interferon-gamma, interleukin-6, and the chemokine, monocyte chemoattractant protein-1, as well as increased phosphorylation of ERK1/2 and JNK1/2 signaling pathways); Mus musculus [Kassiri 2009]
- malfunction (loss of ACE2 function is implicated in severe acute respiratory syndrome, SARS, pathogenesis); Homo sapiens [Jia 2009]
- malfunction (mice infected with influenza H7N9 virus downregulate ACE2 protein markedly on day 3 after infection); Mus musculus [Yang 2014]
- malfunction (postural tachycardia syndrome is associated with increased plasma angiotensin-II. ACE2 effects are blunted in low flow postural tachycardia syndrome, POTS, and restored by the ACE2 product angiotensin-(1-7)); Homo sapiens [Stewart 2009]
- metabolism (ACE2 ia a component of the renin-angiotensin system, RAS); Homo sapiens [Feng 2010]
- metabolism (induced dysregulation of the enzyme (ACE2) by SARS-CoV-2 plays a key role in COVID-19 severity. Downregulation of ACE2 can be one of the main causes of SARS-CoV-2 symptoms. COVID-19 severity can be changed by reduction in ACE2 products such as Ang (1-7), Ang (1-9), apelin (1-12) and accumulation of substrates such as apelin (1-13) and Ang II. The downregulation of ACE2, accumulated apelin (1-13) can stimulate the pulmonary embolism); Homo sapiens [Mehrabadi 2021]
- metabolism (the enzyme is involved in the renin-angiotensin system (RAS), which includes angiotensin I, angiotensin (Ang)II, and peptides angiotensin-(1-9) and angiotensin-(1-7) derived by C-terminal cleavage of their particular antecessors by angiotensin converting enzyme (ACE)1 or ACE2, overview); Homo sapiens [Rutkowska-Zapala 2015]
- physiological function (ACE 2 balances the status of the renin-angiotensin system by degrading angiotensin II and generating angiotensin-(1-7). ACE2 induces overexpression of connective tissue growth factor, which is inhibited by blockade of theMas receptor with A779, overview); Rattus norvegicus [Huang 2010]
- physiological function (ACE2 binds the prototype SARS-CoV-2 receptor-binding domain with a dissociation constant (KD) of 24.63 nM. Receptor-binding domains from SARS-CoV-2 variants alpha, beta, and gamma demonstrate enhanced affinities, ranging from 1.78- to 4.56fold increase. Variant omicron, along with delta receptor-binding domain, shows no significant change in binding affinities when compared with those of the prototype domain); Homo sapiens [Han 2022]
- physiological function (ACE2 functions as a carboxypeptidase that can cleave several endogenous substrates, including angiotensin II, thus regulating blood pressure and vascular tone); Homo sapiens [Kiseleva 2021]
- physiological function (ACE2 is a component of the brain renin-angiotensin system participating in the central regulation of blood pressure); Mus musculus [Xia 2009]
- physiological function (ACE2 is a monocarboxypeptidase that metabolizes Ang II into Ang 1-7, thereby functioning as a negative regulator of the renin-angiotensin system); Mus musculus [Kassiri 2009]
- physiological function (ACE2 is a regulator of the renin-angiotensin system); Cricetulus griseus, Mus musculus [Iwata 2009]
- physiological function (ACE2 is a regulator of the renin-angiotensin system,. Losartan, a specific angiotensin II receptor antagonist, is a well-known antihypertensive drug with a potential role in regulating ACE2); Rattus norvegicus [Han 2010]
- physiological function (ACE2 is involved in the angiotensin-II-mediated vasodilation); Homo sapiens [Stewart 2009]
- physiological function (ACE2 is significantly increased in thapsigargin or palmitic acid-induced cultured hepatocytes. Activation of ACE2 can ameliorate ER stress, accompanied by decreased thapsigargin content, increased intracellular glycogen, and downregulated expression of hepatic lipogenic proteins and enzymes for gluconeogenesis in thapsigargin or palmitic acid-induced hepatocytes); Homo sapiens [Cao 2019]
- physiological function (ACE2 is the dominant host receptor of SARS-CoV-2); Homo sapiens [Barros 2021]
- physiological function (ACE2 knockout mice display elevated levels of ER stress, while ACE2 overexpressing db/db mice show reduced ER stress in liver); Mus musculus [Cao 2019]
- physiological function (ACE2 plays a critical role in influenzaA(H7N9) virus-induced acute lung injury); Mus musculus [Yang 2014]
- physiological function (ACE2 plays an important role in H5N1 virus-induced ALI); Mus musculus [Zou 2014]
- physiological function (ACE2 reduces the generation of Ang II by catalyzing the conversion of Ang I to angiotensin-(1-9) and facilitating the hydrolysis of Ang II to angiotensin-(1-7)); Homo sapiens [Lin 2010]
- physiological function (ACE2/Ang-(1-7)/Mas axis has a crucial role in preventing LPS-induced apoptosis and inflammation of pulmonary artery endothelial cells, by inhibiting the JNK/NFkappaB pathways); Rattus norvegicus [Li 2015]
- physiological function (ACE2/angiotensin (1-7)/Mas axis protects the function of pancreatic beta cells by improving the function of islet microvascular endothelial cells); Mus musculus [Lu 2014]
- physiological function (SARS-CoV-2 binds to the angiotensin I converting enzyme 2 (ACE2) to enable its entry into host cells and establish infection); Homo sapiens, Rhinolophus sinicus, Felis catus, Cricetulus griseus, Mustela putorius, Bos taurus [Low-Gan 2021]
- physiological function (SARS-CoV-2 binds to the angiotensin converting enzyme 2 (ACE2) receptor of the host cells through the viral surface spike glycoprotein (S-protein). ACE2 is expressed in the oral mucosa and can therefore constitute an essential route for entry of SARS-CoV-2 into hosts through the tongue and lung epithelial cells); Homo sapiens [Ahmad 2021]
- physiological function (SARS-CoV-2 utilizes angiotensin-converting enzyme 2 (ACE2) as the receptor required for viral entry); Homo sapiens [Kiseleva 2021]
- physiological function (angiotensin (1-7)/ACE2 ameliorate hepatic steatosis, oxidative stress and inflammation in free fatty acid-induced Hep-G2 cells, and Akt inhibitors reduce ACE2-mediated lipid metabolism. The ACE2-mediated Akt activation can be attenuated by blockade of ATP/P2 receptor/Calmodulin (CaM) pathway); Homo sapiens [Cao 2016]
- physiological function (angiotensin II is a critical factor for stimulating cardiocyte hypertrophy, fibroblast proliferation and extracellular matrix production in left ventricular remodeling. ACE2 overexpression attenuates left ventricular myocardial fibrosis and improves left ventricular remodeling and systolic function, overview); Rattus norvegicus [Zhao 2010]
- physiological function (angiotensin converting enzyme 2 (ACE2) is the receptor of SARS-CoV-2, but only ACE2 of certain species can be utilized by SARS-CoV-2. SARS-CoV-2 tends to utilize ACE2 of various mammals, except murines, and some birds, such as pigeon. This prediction may help to screen the intermediate hosts of SARS-CoV-2. SARS-CoV-2 has a high genetic relationship with a bat coronavirus (BatCoV RaTG13) with a 96% genomic nucleotide sequence identity. The close phylogenetic relationship to Bat RaTG13 provides evidence for a bat origin of SARS-CoV-2. Direct transmission of the virus from bats to humans is unlikely due to the lack of direct contact between bats and humans (in Wuhan, China). There are probably intermediate hosts transmitting SARS-CoV-2 to humans. Combined phylogenetic analysis and critical site marking is used to predict the utilizing capability of ACE2 from different animal species by SARS-CoV-2. It is confirmed that pangolin (Manis javanica), cat (Felis catus), cow (Bos taurus), buffalo (Bubalus bubalis), goat (Capra hircus), sheep (Ovis aries) and pigeon (Columba livia) ACE2 might be utilized by SARS-CoV-2, indicating potential interspecies transmission of the virus from bats to these animals and among these animals); Homo sapiens, Mus musculus, Rhinolophus sinicus, Paguma larvata, Manis javanica, Felis catus, Bos taurus, Bubalus bubalis, Capra hircus, Ovis aries, Columba livia [Qiu 2020]
- physiological function (angiotensin-converting enzyme 2 (ACE2) is the cellular receptor for severe acute respiratory syndrome coronavirus 2 (SARS-CoV-2), the etiological agent of the COVID-19 disease); Homo sapiens [Gutierrez-Chamorro 2021]
- physiological function (angiotensin-converting enzyme 2 (ACE2) is the entry receptor for severe acute respiratory syndrome coronavirus-2 (SARS-CoV-2), the cause of Coronavirus Disease-2019 (COVID-19) in humans. ACE2 mediates the interaction between host cells and SARS-CoV-2 spike (S) protein. ACE2 is also an important homeostatic function regulating renin-angiotensin system (RAS), which is pivotal for both the cardiovascular and immune systems. ACE2 is the key link between SARS-CoV-2 infection, cardiovascular diseases (CVDs) and immune response); Homo sapiens [Aleksova 2021]
- physiological function (angiotensin-converting enzyme 2 is the receptor for severe acute respiratory syndrome coronavirus, SARS-CoV); Homo sapiens [Yoshikawa 2009]
- physiological function (at pH values below 6, formation of angiotensin (1-7) in ACE2 knockout mice is similar to that in wild-type mice. The prolyl carboxypeptidase-prolyl endopeptidase inhibitor Z-prolyl-prolinal reduces angiotensin (1-7) formation in ACE2 knockout mice. ACE2 metabolizes angiotensin II in the kidney at neutral and basic pH, while prolyl carboxypeptidase catalyzes the same reaction at acidic pH); Mus musculus [Grobe 2013]
- physiological function (atrial ACE2 overexpression attenuates rapid atrial pacing-induced increase in activated extracellular signal-regulated kinases and mitogen-activated protein kinases levels, and decrease in MAPK phosphatase 1 level, resulting in attenuation of atrial fibrosis collagen protein markers and transforming growth factor-beta1. ACE2 overexpression also modulates the tachypacing-induced up-regulation of connexin 40, down-regulation of connexin 43 and Kv4.2, and significantly decreases the inducibility and duration of atrial fibrillation); Canis lupus familiaris [Fan 2015]
- physiological function (deletion of ACE2 aggravates liver steatosis, which is correlated with the increased expression of hepatic lipogenic genes and the decreased expression of fatty acid oxidation-related genes in the liver of ACE2 knockout mice. Oxidative stress and inflammation are also aggravated in ACE2 knockout mice. Overexpression of ACE2 improves fatty liver in db/db mice, and the mRNA levels of fatty acid oxidation-related genes are up-regulated); Mus musculus [Cao 2016]
- physiological function (exogenous ACE2 attenuates bleomycin-induced lung fibrosis by reversing the reduction of local ACE2 and by suppressing the elevation of angiotensinogen. ACE2 decreases the apoptosis index and leukocyte common antigen levels and ameliorates the dynamic change in surfactant-associated protein SP-A level. Reductions of TGF-beta1 and alpha-SMA are also found in ACE2-treated mice); Mus musculus [Wang 2015]
- physiological function (in ACE2 knockout mice, hypotensive action of peptides pyr-apelin 13 and apelin 17 is potentiated, with a corresponding greater elevation in plasma apelin levels. Pyr-apelin 13 and apelin 17 rescue contractile function in a myocardial ischemia-reperfusion model, while ACE2 cleavage products, pyr-apelin 12 and 16, are devoid of these cardioprotective effects. Pharmacological inhibition of ACE2 potentiates the vasodepressor action of apelin peptides. Loss of C-terminal phenylalanine attenuates apelin peptide physiological effects); Mus musculus [Wang 2016]
- physiological function (in vitro, AngII significantly increases the NOX4 level and ROS production in lung fibroblasts, which stimulates cell migration and alpha-collagen I synthesis through the RhoA/Rock pathway. These effects are attenuated by N-acetylcysteine, diphenylene iodonium, and NOX4 RNA interference. Angiotensin (1-7) and lentivirus-mediated ACE2 suppress angiotensin II-induced migration and alpha-collagen I synthesis by inhibiting the NOX4-derived ROS-mediated RhoA/Rock pathway. In vivo, constant infusion with angiotensin (1-7) or intratracheal instillation with lentivirus-mediated ACE2 shift the renin-angiotensin system balance toward the ACE2/angiotensin (1-7)/Mas axis, alleviate bleomycin-induced lung fibrosis, and inhibit the RhoA/Rock pathway by reducing NOX4-derived ROS); Rattus norvegicus [Meng 2015]
- physiological function (interaction between SARS-CoV-2 and ACE2. Most mouse ACE2 receptors (including rats and mice) show higher binding free energies than the human ACE2, indicating weaker binding to the SARS-CoV-2 spike. The mole ACE2 has a similar binding free energy to the human ACE2 due to their high sequence identity at the binding interface to the SARS-CoV-2 spike protein); Mus musculus [Chen 2022]
- physiological function (interaction between SARS-CoV-2 and ACE2. The binding free energy of SARS-CoV-2 spike protein to the civet ACE2 is -5.11 kcal/mol, i.e. a lower binding affinity than human ACE2. Compared with the human ACE2 molecule, the civet ACE2 has a substitution from phenylalanine to serine at position 40 in the first helix at the N-terminal lobe region. This mutation breaks the pi-pi stacking interactions between the N-terminal helices, resulting in the side-chain rearrangement and loose helix-packing structures); Paguma larvata [Chen 2022]
- physiological function (interaction between SARS-CoV-2 and ACE2. The binding free energy of SARS-CoV-2 spike protein to the human ACE2 is -60.64 kcal/mol on average. ACE2 residues Tyr41 and Tyr83 contribute most to the spike binding affinity for both SARS-CoV-2 and SARS-CoV. Residues Met82, Gly354, and Asp355 also have substantial contributions to the binding free energy between spike protein and ACE2); Homo sapiens [Chen 2022]
- physiological function (interaction between SARS-CoV-2 and ACE2. The binding free energy of SARS-CoV-2 spike protein to the pangolin ACE2 is -54.78 kcal/mol, i.e. a lower binding affinity than human ACE2. Compared with the human ACE2 molecule, the pangolin ACE2 has a substitution from Aso to Glu at position 38. This transformation has a significant impact on the hydrogen bond network in the left recognition region); Manis javanica [Chen 2022]
- physiological function (key role of the enzyme (ACE2) as a functional receptor for SARSCoV-2); Homo sapiens [Mehrabadi 2021]
- physiological function (lipopolysaccharide-induced lung injury and inflammatory response are significantly prevented by ACE2 overexpression in lung and deteriorated by Ace2 shRNA. Mas receptor antagonist A779 or ACE2 inhibitor MLN-4760 pretreatment abolish the protective effects of ACE2. Overexpression of ACE2 significantly reduces the angiotensin II/angiotensin -(1-7) ratio in broncho-alveolar lavage fluid and up-regulated Mas mRNA expression in lung. The blockade of ACE2 on lipopolysaccharide-induced phosphorylation of ERK1/2, p38 and p50/p65 is also abolished by A779. Only the ERK1/2 inhibitor significantly attenuates lung injury in ACE2 overexpressing rats pretreated with A779); Rattus norvegicus [Li 2016]
- physiological function (recombinant human ACE2 can cleave pyr-apelin 13 and apelin 17 efficiently, and apelin peptides are degraded slower in ACE2-deficient plasma); Homo sapiens [Wang 2016]
- physiological function (regulation of NF-kappaB and ACE2 by specific Ang II type 1 receptor AT1 and Ang II type 2 receptor AT2 antagonists in a nongenetic model of type 2 diabetic nephropathy. The AT1 receptor and AT2 receptor antagonists lead to the repression and activation of the NF-kappaB signalling pathway, respectively. The blockade of AT2 receptor leads to an increase in ACE2 expression); Rattus norvegicus [Pandey 2015]
- physiological function (role of ACE2 in the regulation of cardiac structure and function, as well as maintenance of systemic blood pressure, overview); Oryctolagus cuniculus [Masson 2009]
- physiological function (severe acute respiratory syndrome coronavirus 2 (SARS-CoV-2) (the virus causing COVID-19) is known to use the receptor-binding domain (RBD) at viral surface spike (S) protein to interact with the angiotensin-converting enzyme 2 (ACE2) receptor expressed on many human cell types. The RBD-ACE2 interaction is a crucial step to mediate the host cell entry of SARS-CoV-2.); Homo sapiens [Cao 2021]
- physiological function (soluble sACE2 may play a role in modifying peptides in airway surface liquid involved in processes such as inflammation. The membrane-associated form of ACE2 serves as a SARS-CoV receptor in vitro, and shedding is not required for infection to occur); Homo sapiens [Jia 2009]
- physiological function (the SARS-CoV-2 spike protein binds to ACE2. The spike protein samples at least four different conformational states, of which three are defined via different ACE2-bound states); Homo sapiens [Gutgsell 2022]
- physiological function (the SARS-CoV-2 spike protein directly binds with the host cell surface ACE2 receptor facilitating virus entry and replication); Homo sapiens [Zhang 2020]
- physiological function (the angiotensin-converting enzyme-2 is the receptor for the SARS-coronavirus (SARS-CoV), the human respiratory coronavirus NL63 and Severe acute respiratory syndrome coronavirus 2 (SARS-CoV-2). Comparative genetic analysis of SARS-CoV-2 coronavirus receptor ACE2 in different populations. Systematic analysis of coding-region variants in ACE2 and the expression quantitative trait loci (eQTL) variants, which may affect the expression of ACE2 using the Genotype Tissue Expression database to compare the genomic characteristics of ACE2 among different populations. No direct evidence is identified genetically supporting the existence of coronavirus S-protein binding-resistant ACE2 mutants in different populations); Homo sapiens [Cao 2020]

References:
[Trask 2010] Trask, A.J.; Groban, L.; Westwood, B.M.; Varagic, J.; Ganten, D.; Gallagher, P.E.; Chappell, M.C.; Ferrario, C.M. Inhibition of angiotensin-converting enzyme 2 exacerbates cardiac hypertrophy and fibrosis in Ren-2 hypertensive rats (2010), Am. J. Hypertens., 23, 687-693.
[Iwata 2009] Iwata, M.; Silva Enciso, J.E.; Greenberg, B.H. Selective and specific regulation of ectodomain shedding of angiotensin-converting enzyme 2 by tumor necrosis factor alpha-converting enzyme (2009), Am. J. Physiol. Cell Physiol., 297, C1318-C1329.
[Jia 2009] Jia, H.P.; Look, D.C.; Tan, P.; Shi, L.; Hickey, M.; Gakhar, L.; Chappell, M.C.; Wohlford-Lenane, C.; McCray, P.B. Ectodomain shedding of angiotensin converting enzyme 2 in human airway epithelia (2009), Am. J. Physiol. Lung Cell Mol. Physiol., 297, L84-L96.
[Kassiri 2009] Kassiri, Z.; Zhong, J.; Guo, D.; Basu, R.; Wang, X.; Liu, P.P.; Scholey, J.W.; Penninger, J.M.; Oudit, G.Y. Loss of angiotensin-converting enzyme 2 accelerates maladaptive left ventricular remodeling in response to myocardial infarction (2009), Circ. Heart Fail., 2, 446-455.
[Huang 2010] Huang, M.L.; Li, X.; Meng, Y.; Xiao, B.; Ma, Q.; Ying, S.S.; Wu, P.S.; Zhang, Z.S. Upregulation of angiotensin-converting enzyme (ACE) 2 in hepatic fibrosis by ACE inhibitors (2010), Clin. Exp. Pharmacol. Physiol., 37, e1-e6.
[Zhao 2010] Zhao, Y.; Yin, H.Q.; Yu, Q.T.; Qiao, Y.; Dai, H.Y.; Zhang, M.X.; Zhang, L.; Liu, Y.F.; Wang, L.C.; Liu, D.S.; Deng, B.P.; Zhang, Y.H.; Pang, C.M.; Song, H.D.; Qu, X.; Jiang, H.; Liu, C.X.; Lu, X.T.; Liu, B.; Gao, F.; Dong, B. ACE2 overexpression improves left ventricular remodeling and function in rats with myocardial infarction (2010), Hum. Gene Ther., 21, 1545-1554.
[Xia 2009] Xia, H.; Feng, Y.; Obr, T.D.; Hickman, P.J.; Lazartigues, E. Angiotensin II type 1 receptor-mediated reduction of angiotensin-converting enzyme 2 activity in the brain impairs baroreflex function in hypertensive mice (2009), Hypertension, 53, 210-216.
[Masson 2009] Masson, R.; Nicklin, S.A.; Craig, M.A.; McBride, M.; Gilday, K.; Gregorevic, P.; Allen, J.M.; Chamberlain, J.S.; Smith, G.; Graham, D.; Dominiczak, A.F.; Napoli, C.; Baker, A.H. Onset of experimental severe cardiac fibrosis is mediated by overexpression of angiotensin-converting enzyme 2 (2009), Hypertension, 53, 694-700.
[Stewart 2009] Stewart, J.M.; Ocon, A.J.; Clarke, D.; Taneja, I.; Medow, M.S. Defects in cutaneous angiotensin-converting enzyme 2 and angiotensin-(1-7) production in postural tachycardia syndrome (2009), Hypertension, 53, 767-774.
[Yoshikawa 2009] Yoshikawa, N.; Yoshikawa, T.; Hill, T.; Huang, C.; Watts, D.M.; Makino, S.; Milligan, G.; Chan, T.; Peters, C.J.; Tseng, C.T. Differential virological and immunological outcome of severe acute respiratory syndrome coronavirus infection in susceptible and resistant transgenic mice expressing human angiotensin-converting enzyme 2 (2009), J. Virol., 83, 5451-5465.
[Feng 2010] Feng, Y.; Wan, H.; Liu, J.; Zhang, R.; Ma, Q.; Han, B.; Xiang, Y.; Che, J.; Cao, H.; Fei, X.; Qiu, W. The angiotensin-converting enzyme 2 in tumor growth and tumor-associated angiogenesis in non-small cell lung cancer (2010), Oncol. Rep., 23, 941-948.
[Lin 2010] Lin, C.S.; Pan, C.H.; Wen, C.H.; Yang, T.H.; Kuan, T.C. Regulation of angiotensin converting enzyme II by angiotensin peptides in human cardiofibroblasts (2010), Peptides, 31, 1334-1340.
[Han 2010] Han, S.X.; He, G.M.; Wang, T.; Chen, L.; Ning, Y.Y.; Luo, F.; An, J.; Yang, T.; Dong, J.J.; Liao, Z.L.; Xu, D.; Wen, F.Q. Losartan attenuates chronic cigarette smoke exposure-induced pulmonary arterial hypertension in rats: possible involvement of angiotensin-converting enzyme-2 (2010), Toxicol. Appl. Pharmacol., 245, 100-107.
[Lu 2014] Lu, C.L.; Wang, Y.; Yuan, L.; Li, Y.; Li, X.Y. The angiotensin-converting enzyme 2/angiotensin (1-7)/Mas axis protects the function of pancreatic beta cells by improving the function of islet microvascular endothelial cells (2014), Int. J. Mol. Med., 34, 1293-1300.
[Liu 2014] Liu, S.; Liu, J.; Miura, Y.; Tanabe, C.; Maeda, T.; Terayama, Y.; Turner, A.J.; Zou, K.; Komano, H. Conversion of Abeta43 to Abeta40 by the successive action of angiotensin-converting enzyme 2 and angiotensin-converting enzyme (2014), J. Neurosci. Res., 92, 1178-1186.
[Zou 2014] Zou, Z.; Yan, Y.; Shu, Y.; Gao, R.; Sun, Y.; Li, X.; Ju, X.; Liang, Z.; Liu, Q.; Zhao, Y.; Guo, F.; Bai, T.; Han, Z.; Zhu, J.; Zhou, H.; Huang, F.; Li, C.; Lu, H.; Li, N.; Li, D.; Jin, N.; Penninger, J.M.; Jiang, C. Angiotensin-converting enzyme 2 protects from lethal avian influenza A H5N1 infections (2014), Nat. Commun., 5, 3594.
[Feng 2012] Feng, Y.; Hans, C.; McIlwain, E.; Varner, K.J.; Lazartigues, E. Angiotensin-converting enzyme 2 over-expression in the central nervous system reduces angiotensin-II-mediated cardiac hypertrophy (2012), PLoS ONE, 7, e48910.
[Yang 2014] Yang, P.; Gu, H.; Zhao, Z.; Wang, W.; Cao, B.; Lai, C.; Yang, X.; Zhang, L.; Duan, Y.; Zhang, S.; Chen, W.; Zhen, W.; Cai, M.; Penninger, J.M.; Jiang, C.; Wang, X. Angiotensin-converting enzyme 2 (ACE2) mediates influenza H7N9 virus-induced acute lung injury (2014), Sci. Rep., 4, 7027.
[Li 2015] Li, Y.; Cao, Y.; Zeng, Z.; Liang, M.; Xue, Y.; Xi, C.; Zhou, M.; Jiang, W. Angiotensin-converting enzyme 2/angiotensin-(1-7)/Mas axis prevents lipopolysaccharide-induced apoptosis of pulmonary microvascular endothelial cells by inhibiting JNK/NF-kappaB pathways (2015), Sci. Rep., 5, 8209.
[Grobe 2013] Grobe, N.; Weir, N.M.; Leiva, O.; Ong, F.S.; Bernstein, K.E.; Schmaier, A.H.; Morris, M.; Elased, K.M. Identification of prolyl carboxypeptidase as an alternative enzyme for processing of renal angiotensin II using mass spectrometry (2013), Am. J. Physiol. Cell Physiol., 304, C945-C953 .
[Meng 2015] Meng, Y.; Li, T.; Zhou, G.; Chen, Y.; Yu, C.; Pang, M.; Li, W.; Li, Y.; Zhang, W.; Li, X. The angiotensin-converting enzyme 2/angiotensin (1-7)/mas axis protects against lung fibroblast migration and lung fibrosis by inhibiting the NOX4-derived ROS-mediated RhoA/Rho kinase pathway (2015), Antioxid. Redox Signal., 22, 241-258 .
[Fan 2015] Fan, J.; Zou, L.; Cui, K.; Woo, K.; Du, H.; Chen, S.; Ling, Z.; Zhang, Q.; Zhang, B.; Lan, X.; Su, L.; Zrenner, B.; Yin, Y. Atrial overexpression of angiotensin-converting enzyme 2 improves the canine rapid atrial pacing-induced structural and electrical remodeling. Fan, ACE2 improves atrial substrate remodeling (2015), Basic Res. Cardiol., 110, 45 .
[Chen 2020] Chen, Y.; Guo, Y.; Pan, Y.; Zhao, Z. Structure analysis of the receptor binding of 2019-nCoV (2020), Biochem. Biophys. Res. Commun., 525, 135-140.
[Pandey 2015] Pandey, A.; Goru, S.K.; Kadakol, A.; Malek, V.; Gaikwad, A.B. Differential regulation of angiotensin converting enzyme 2 and nuclear factor-kappaB by angiotensin II receptor subtypes in type 2 diabetic kidney (2015), Biochimie, 118, 71-81 .
[Cao 2020] Cao, Y.; Li, L.; Feng, Z.; Wan, S.; Huang, P.; Sun, X.; Wen, F.; Huang, X.; Ning, G.; Wang, W. Comparative genetic analysis of the novel coronavirus (2019-nCoV/SARS-CoV-2) receptor ACE2 in different populations (2020), Cell Discov., 6, 11 .
[Wang 2015] Wang, L.; Wang, Y.; Yang, T.; Guo, Y.; Sun, T. Angiotensin-converting enzyme 2 attenuates bleomycin-induced lung fibrosis in mice (2015), Cell. Physiol. Biochem., 36, 697-711 .
[Rutkowska-Zapala 2015] Rutkowska-Zapala, M.; Suski, M.; Szatanek, R.; Lenart, M.; Weglarczyk, K.; Olszanecki, R.; Grodzicki, T.; Strach, M.; Gasowski, J.; Siedlar, M. Human monocyte subsets exhibit divergent angiotensin I-converting activity (2015), Clin. Exp. Immunol., 181, 126-132 .
[Batlle 2020] Batlle, D.; Wysocki, J.; Satchell, K. Soluble angiotensin-converting enzyme 2 a potential approach for coronavirus infection therapy? (2020), Clin. Sci., 134, 543-545 .
[Cao 2019] Cao, X.; Song, L.; Zhang, Y.; Li, Q.; Shi, T.; Yang, F.; Yuan, M.; Xin, Z.; Yang, J. Angiotensin-converting enzyme 2 inhibits endoplasmic reticulum stress-associated pathway to preserve nonalcoholic fatty liver disease (2019), Diabetes Metab. Res. Rev., 35, e3123 .
[Wang 2016] Wang, W.; McKinnie, S.; Farhan, M.; Paul, M.; McDonald, T.; McLean, B.; Llorens-Cortes, C.; Hazra, S.; Murray, A.; Vederas, J.; Oudit, G. Angiotensin-converting enzyme 2 metabolizes and partially inactivates pyr-apelin-13 and apelin-17 Physiological effects in the cardiovascular system (2016), Hypertension, 68, 365-377 .
[Zhang 2020] Zhang, H.; Penninger, J.; Li, Y.; Zhong, N.; Slutsky, A. Angiotensin-converting enzyme 2 (ACE2) as a SARS-CoV-2 receptor molecular mechanisms and potential therapeutic target (2020), Intensive Care Med., 46, 586-590.
[Qiu 2020] Qiu, Y.; Zhao, Y.B.; Wang, Q.; Li, J.Y.; Zhou, Z.J.; Liao, C.H.; Ge, X.Y. Predicting the angiotensin converting enzyme 2 (ACE2) utilizing capability as the receptor of SARS-CoV-2 (2020), Microbes Infect., 22, 221-225.
[Cao 2016] Cao, X.; Yang, F.; Shi, T.; Yuan, M.; Xin, Z.; Xie, R.; Li, S.; Li, H.; Yang, J.K. Angiotensin-converting enzyme 2/angiotensin-(1-7)/Mas axis activates Akt signaling to ameliorate hepatic steatosis (2016), Sci. Rep., 6, 21592 .
[Li 2016] Li, Y.; Zeng, Z.; Cao, Y.; Liu, Y.; Ping, F.; Liang, M.; Xue, Y.; Xi, C.; Zhou, M.; Jiang, W. Angiotensin-converting enzyme 2 prevents lipopolysaccharide-induced rat acute lung injury via suppressing the ERK1/2 and NF-kappaB signaling pathways (2016), Sci. Rep., 6, 27911 .
[Low-Gan 2021] Low-Gan, J.; Huang, R.; Kelley, A.; Jenkins, G.W.; McGregor, D.; Smider, V.V. Diversity of ACE2 and its interaction with SARS-CoV-2 receptor binding domain (2021), Biochem. J., 478, 3671-3684 .
[Mehrabadi 2021] Mehrabadi, M.E.; Hemmati, R.; Tashakor, A.; Homaei, A.; Yousefzadeh, M.; Hemati, K.; Hosseinkhani, S. Induced dysregulation of ACE2 by SARS-CoV-2 plays a key role in COVID-19 severity (2021), Biomed. Pharmacother., 137, 111363 .
[Cao 2021] Cao, W.; Dong, C.; Kim, S.; Hou, D.; Tai, W.; Du, L.; Im, W.; Zhang, X.F. Biomechanical characterization of SARS-CoV-2 spike RBD and human ACE2 protein-protein interaction (2021), Biophys. J., 120, 1011-1019 .
[Barros 2021] Barros, E.; Casalino, L.; Gaieb, Z.; Dommer, A.; Wang, Y.; Fallon, L.; Raguette, L.; Belfon, K.; Simmerling, C.; Amaro, R. The flexibility of ACE2 in the context of SARS-CoV-2 infection (2021), Biophys. J., 120, 1072-1084 .
[Aleksova 2021] Aleksova, A.; Gagno, G.; Sinagra, G.; Beltrami, A.P.; Janjusevic, M.; Ippolito, G.; Zumla, A.; Fluca, A.L.; Ferro, F. Effects of SARS-CoV-2 on cardiovascular system the dual role of angiotensin-converting enzyme 2 (ACE2) as the virus receptor and homeostasis regulator-review (2021), Int. J. Mol. Sci., 22, 4526 .
[Kiseleva 2021] Kiseleva, A.A.; Troisi, E.M.; Hensley, S.E.; Kohli, R.M.; Epstein, J.A. SARS-CoV-2 spike protein binding selectively accelerates substrate-specific catalytic activity of ACE2 (2021), J. Biochem., 170, 299-306 .
[Piplani 2021] Piplani, S.; Singh, P.K.; Winkler, D.A.; Petrovsky, N. In silico comparison of SARS-CoV-2 spike protein-ACE2 binding affinities across species and implications for virus origin (2021), Sci. Rep., 11, 13063 .
[Ahmad 2021] Ahmad, I.; Pawara, R.; Surana, S.; Patel, H. The Repurposed ACE2 Inhibitors SARS-CoV-2 entry blockers of covid-19 (2021), Top. Curr. Chem., 379, 40 .
[Gutierrez-Chamorro 2021] Gutierrez-Chamorro, L.; Riveira-Munoz, E.; Barrios, C.; Palau, V.; Nevot, M.; Pedreno-Lopez, S.; Senserrich, J.; Massanella, M.; Clotet, B.; Cabrera, C.; Mitja, O.; Crespo, M.; Pascual, J.; Riera, M.; Ballana, E. SARS-CoV-2 infection modulates ACE2 function and subsequent inflammatory responses in swabs and plasma of COVID-19 patients (2021), Viruses, 13, 1715 .
[Gutgsell 2022] Gutgsell, A.; Gunnarsson, A.; Forssen, P.; Gordon, E.; Fornstedt, T.; Geschwindner, S. Biosensor-enabled deconvolution of the avidity-induced affinity enhancement for the SARS-CoV-2 spike protein and ACE2 interaction (2022), Anal. Chem., 94, 1187-1194 .
[Han 2022] Han, P.; Li, L.; Liu, S.; Wang, Q.; Zhang, D.; Xu, Z.; Han, P.; Li, X.; Peng, Q.; Su, C.; Huang, B.; Li, D.; Zhang, R.; Tian, M.; Fu, L.; Gao, Y.; Zhao, X.; Liu, K.; Qi, J.; Gao, G.F.; Wang, P. Receptor binding and complex structures of human ACE2 to spike RBD from omicron and delta SARS-CoV-2 (2022), Cell, 185, 630-640.e10 .
[Chen 2022] Chen, P.; Wang, J.; Xu, X.; Li, Y.; Zhu, Y.; Li, X.; Li, M.; Hao, P. Molecular dynamic simulation analysis of SARS-CoV-2 spike mutations and evaluation of ACE2 from pets and wild animals for infection risk (2022), Comput. Biol. Chem., 96, 107613 .